MRPL40 (Homo sapiens): relations recorded in Comparative Toxicogenomics Database
Gene-to-gene relations here were derived automatically, often by joining two papers through a shared chemical. They need not mean that one gene acts on the other.

MRPL40 has its expression controlled by NOG [PMID 27188386].
MRPL40 has its state changed by AQP7 [PMID 11972053, 32406909]; AQP9 [PMID 11972053, 19341753, 32406909]; AS3MT [PMID 28537708, 32406909]; CTSL [PMID 23968587, 32406909]; GSTO1 [PMID 16930657, 32406909]; PNP [PMID 12928150, 19248796, 32406909]; SLCO1B1 [PMID 16479312, 32406909].
MRPL40 is affected by 17beta-estradiol [PMID 23019147]; 4,4'-sulfonyldiphenol [PMID 31945527]; Bisphenol B [PMID 34186270]; arsenite(3-) [PMID 32406909]; atrazine [PMID 22378314]; cobalt dichloride [PMID 19376846]; copper(II) sulfate [PMID 19549813]; cyclosporin A [PMID 20106945]; dorsomorphin [PMID 27188386]; lipopolysaccharide [PMID 31059760]; methylmercury chloride [PMID 28001369]; ozone [PMID 35430440]; paracetamol [PMID 25704631, 31059760]; ribonucleotide; valproic acid [PMID 23179753, 24935251, 25979313, 26272509, 27188386, 28001369 and 1 more]; vorinostat [PMID 27188386].
MRPL40 is in a complex with G3BP1.